Otx1 (MGI:MGI:97450)
Organism: Mus musculus
Type: Gene Ontology causal activity model

Annotated activities:
- Otx1 acts causally upstream of or within forebrain development (results in development of thalamus) [PMID 15917450]
- Otx1 acts causally upstream of or within anterior/posterior pattern specification (occurs in midbrain) [PMID 15105370]
- Otx1 acts causally upstream of or within inner ear morphogenesis [PMID 10225993]
- Otx1 acts causally upstream of or within forebrain development (results in development of diencephalon) [PMID 15201224]
- Otx1 acts causally upstream of or within midbrain development [PMID 20816794]
- Otx1 acts causally upstream of or within regulation of transcription by RNA polymerase II [PMID 15105370]
- Otx1 acts causally upstream of or within midbrain development (results in development of midbrain) [PMID 15201224]
- Otx1 acts causally upstream of or within diencephalon morphogenesis [PMID 20816794]
- Otx1 acts causally upstream of or within metencephalon development [PMID 20816794]
- Otx1 has protein binding; input Tle4 [PMID 15105370]
Other statements:
- Otx1 (located in nucleus) [PMID 15105370]